Relations of Homo sapiens ANKRD30B in Comparative Toxicogenomics Database, through Pathway Commons
Gene-to-gene relations here were derived automatically, often by joining two papers through a shared chemical. They need not mean that one gene acts on the other.

ANKRD30B is affected by 2-methylcholine [PMID 21179406]; 3-methylcholanthrene [PMID 20348232]; 5-aza-2'-deoxycytidine [PMID 21095227]; benzo[a]pyrene [PMID 27901495]; crocidolite asbestos [PMID 29523930]; hydrogen peroxide [PMID 21179406]; methylisothiazolinone [PMID 31629900]; nickel atom [PMID 25583101]; nickel sulfate [PMID 22714537].
ANKRD30B is in a complex with AHR.